Phenylalanine, tyrosine and tryptophan biosynthesis in Thermotoga maritima MSB8
Subsystem of Published model T_Maritima, a genome-scale metabolic model of Thermotoga maritima MSB8. It holds 2 reactions and 2 genes.
The model file names no subsystems; reactions are grouped by the subsystem or pathway that their identifiers have in BiGG, VMH, KEGG or MetaCyc, so a group may be only a fragment of its pathway.

reaction | equation | compartment | EC | gene rule | PMID
AROH: L-Arogenate hydro-lyase | L-Arogenate => CO2 + H2O + L-Phenylalanine | cytoplasm | 4.2.1.51, 4.2.1.91 | TM_0155 | -
PRAI: phosphoribosylanthranilate isomerase | N-(5-Phospho-D-ribosyl)anthranilate <=> 1-(2-Carboxyphenylamino)-1-deoxy-D-ribulose 5-phosphate | cytoplasm | 5.3.1.24 | TM_0139 | -